12-ketooleic acid
Mus musculus, Comparative Toxicogenomics Database, MeSH C048050

Effects on cell and tissue processes:
- 12-ketooleic acid results in increased membrane lipid catabolic process, in Liver, Subcellular Fractions (PMID 1151508)
